Relations of Homo sapiens C1orf116 in Comparative Toxicogenomics Database, through Pathway Commons
Gene-to-gene relations here were derived automatically, often by joining two papers through a shared chemical. They need not mean that one gene acts on the other.

C1orf116 has its expression controlled by TGFB1 [PMID 30165855].
C1orf116 is affected by 17beta-estradiol [PMID 30165855]; 17beta-hydroxy-17-methylestra-4,9,11-trien-3-one [PMID 17010675]; 17beta-hydroxy-5alpha-androstan-3-one [PMID 29581250]; BKM120 [PMID 36139627]; Delta(9)-tetrahydrocannabinol [PMID 32272438]; FR900359 [PMID 37730182]; Lactic Acid [PMID 30851411]; Resveratrol [PMID 23557933, 25888808]; S-(1,2-dichlorovinyl)-L-cysteine [PMID 35811015]; aristolochic acid A [PMID 33212167]; benzo[a]pyrene [PMID 21802500, 32234424, 32717239]; bisphenol A [PMID 25181051, 29718440]; butan-1-ol [PMID 29432896]; calcitriol [PMID 26485663]; cisplatin [PMID 27392435]; enzalutamide [PMID 29581250]; ethanol [PMID 29432896]; ethylparaben [PMID 37690743]; hydrogen peroxide [PMID 20044591]; lipopolysaccharide [PMID 35811015]; methotrexate [PMID 24449571]; methylisothiazolinone [PMID 31629900]; paracetamol [PMID 26690555]; propanal [PMID 26079696]; silicon dioxide [PMID 25895662].
C1orf116 is affected by sotorasib [PMID 36139627]; trametinib [PMID 36139627]; tris(2-butoxyethyl) phosphate [PMID 29024780]; urethane [PMID 28818685]; valproic acid [PMID 23179753, 25979313].